Relations of Homo sapiens PEG3-AS1 in Comparative Toxicogenomics Database, through Pathway Commons

PEG3-AS1 is affected by nickel atom [PMID 24768652, 25583101]; valproic acid [PMID 19101580].